BCL2L1: innate immunity interactions
Curated in InnateDB. Organism: Homo sapiens.

BAX and BAD physically associate with BCL2L1 (physical association; BAD DNA, BAX DNA). anti tag coimmunoprecipitation, epithelial cell, melanoma cell line, PMID 22705850
BAX and BAK1 physically associate with BCL2L1 (physical association; BAX DNA). anti tag coimmunoprecipitation, epithelial cell, melanoma cell line, PMID 22705850
BCL2L1 and BAK1 physically associate with VDAC2 (physical association). anti tag coimmunoprecipitation, epithelial cell, melanoma cell line, PMID 22705850
BCL2L1 and BCL2 physically associate with BIK (physical association; BCL2 DNA). anti tag coimmunoprecipitation, melanoma cell line, PMID 22705850
BCL2L1 physically associates with BAX (physical association; BAX DNA). anti tag coimmunoprecipitation, melanoma cell line, PMID 22705850
BCL2L1 physically associates with VDAC2 (physical association). anti tag coimmunoprecipitation, epithelial cell, melanoma cell line, PMID 22705850